Organism: Nitrosospira multiformis (strain ATCC 25196 / NCIMB 11849 / C 71)

Sub-pathway: N-acetyl-alpha-D-glucosamine 1-phosphate from alpha-D-glucosamine 6-phosphate (route II)
Step 2 of 2: Bifunctional protein GlmU, gene glmU (Nmul_A0312), UniProt Q2YCA1, EC 2.7.7.23, 2.3.1.157
  alpha-D-glucosamine 1-phosphate + acetyl-CoA = N-acetyl-alpha-D-glucosamine 1-phosphate + CoA + H(+) [RHEA:13725]
  N-acetyl-alpha-D-glucosamine 1-phosphate + UTP + H(+) = UDP-N-acetyl-alpha-D-glucosamine + diphosphate [RHEA:13509]
  Cofactors: Mg(2+)
  Location: Cytoplasm
  Evidence for the pathway: by sequence model

Sub-pathway: UDP-N-acetyl-alpha-D-glucosamine from N-acetyl-alpha-D-glucosamine 1-phosphate
Step 1 of 1: Bifunctional protein GlmU, gene glmU (Nmul_A0312), UniProt Q2YCA1, EC 2.7.7.23, 2.3.1.157
  alpha-D-glucosamine 1-phosphate + acetyl-CoA = N-acetyl-alpha-D-glucosamine 1-phosphate + CoA + H(+) [RHEA:13725]
  N-acetyl-alpha-D-glucosamine 1-phosphate + UTP + H(+) = UDP-N-acetyl-alpha-D-glucosamine + diphosphate [RHEA:13509]
  Cofactors: Mg(2+)
  Location: Cytoplasm
  Evidence for the pathway: by sequence model

Pathway: UDP-N-acetyl-alpha-D-glucosamine biosynthesis (nucleotide-sugar biosynthesis) in Nitrosospira multiformis (strain ATCC 25196 / NCIMB 11849 / C 71).
